Neural Mechanisms of Visual Motion Anomalies in Autism: A Two-Decade Update and Novel Aetiology
Neural Mechanisms of Visual Motion Anomalies in Autism: A Two-Decade Update and Novel Aetiology. Samuel Spiteri, et al. Front Neurosci. 2021;15:756841. PMC8591069, F1

Retino-cortical circuits involved in rapid visual responses. This figure illustrates the most rapid connections between retina and area MT+, omitting many multi-synaptic connections. The colour coding of the diagram relates to the endpoint of transmission, with Area MT and its thalamic afferents shown in orange. In a similar fashion, the motion sensitive areas surrounding Area MT -namely MST, FST, MTcm and their afferents are labelled in purple. The Parvocellular inputs (P) to Area V1 are labelled in green while the koniocellular (K) laminae of the LGN are cross-hatched, indicating projections to both Area MT as well as to the superficial layers (II and III) of Area V1. Rapid emotional processing is indicated by the pathway from superior colliculus (SC) to the medial pulvinar (PM) and thence to the Amygdala which projects strongly to the thalamic reticular nucleus (TRN). This pathway, putatively provides emotional attention via thalamic response gain modulation, is coloured in yellow.
